PLCG2 (Homo sapiens): relations recorded in Comparative Toxicogenomics Database
Pathway Commons computed the links between genes from records about chemicals. Many just mean that two genes share a chemical or a treatment in the cited papers.

PLCG2 controls production of inositol phosphate [PMID 27542411].
PLCG2 has its expression controlled by NOG [PMID 27188386]; PPARA [PMID 19710929].
PLCG2 has its state changed by AQP7 [PMID 11972053, 32406909]; AQP9 [PMID 11972053, 19341753, 32406909]; AS3MT [PMID 28537708, 32406909]; COL1A1; CTSL [PMID 23968587, 32406909]; GSTO1 [PMID 16930657, 32406909]; PNP [PMID 12928150, 19248796, 32406909]; SLCO1B1 [PMID 16479312, 32406909].
PLCG2 is affected by 2,2',4,4'-Tetrabromodiphenyl ether [PMID 31675489]; 2,4-dibromophenyl 2,4,6-tribromophenyl ether [PMID 31675489]; 3,3',5,5'-tetrabromobisphenol A [PMID 31675489]; 5-aza-2'-deoxycytidine [PMID 23300844]; Aflatoxin B2 alpha [PMID 30157460]; Arsenic Trioxide [PMID 20129490]; Ca ++ [PMID 27542411]; Copper [PMID 30911355]; FR900359 [PMID 37730182]; Honokiol [PMID 25980585]; N-formyl-L-methionyl-L-leucyl-L-phenylalanine [PMID 25980585]; O-methyleugenol [PMID 32234424]; PP2 [PMID 25980585]; Resveratrol [PMID 23557933, 26482867]; aflatoxin B1 [PMID 20106945, 22100608, 27153756, 30157460]; all-trans-retinoic acid [PMID 33167477]; aristolochic acid A [PMID 33212167]; arsenite(3-) [PMID 32406909]; benzo[a]pyrene [PMID 20064835, 26314263, 27901495, 30157460, 31255691, 32234424]; benzo[e]pyrene [PMID 30157460]; bisphenol A [PMID 29275510, 31601247, 31675489]; cadmium atom [PMID 35301059]; chelator [PMID 30911355]; cisplatin [PMID 23300844]; cobalt dichloride [PMID 26314263].
PLCG2 is affected by crocidolite asbestos [PMID 23634900, 25351596]; dibenzo[a,l]pyrene [PMID 31255691]; dorsomorphin [PMID 27188386]; doxorubicin [PMID 30031762]; entinostat [PMID 27188386]; exemestane [PMID 17254854]; folic acid [PMID 21867686]; fonofos [PMID 22847954]; fulvestrant [PMID 31601247]; guanosine 5'-[gamma-thio]triphosphate [PMID 25903139, 27542411]; ibrutinib [PMID 26254443]; methapyrilene [PMID 30157460]; methylmercury(1+) [PMID 26314263]; nickel sulfate [PMID 22714537]; ochratoxin A [PMID 26314263]; ozone [PMID 35430440]; parathion [PMID 22847954]; pirinixic acid [PMID 19710929]; quercetin 4'-O-beta-D-glucopyranoside [PMID 15613018]; silicon dioxide [PMID 25895662]; simvastatin [PMID 17428261]; sunitinib [PMID 31533062]; terbufos [PMID 22847954]; thapsigargin [PMID 29453283]; tributylstannane [PMID 26314263].
PLCG2 is affected by urethane [PMID 28818685]; valproic acid [PMID 15901671, 23179753, 24383497, 24935251, 25979313, 26272509 and 3 more].
PLCG2 is in a complex with G3BP1; RAC2; VAV1.